alpha-Pinene: biotransformation pathway (enviPath, EAWAG-BBD)

Alpha-Pinene is a monoterpene that may be a significant factor affecting bacterial activities in nature. It is a major component in tea-tree oils, and gives off a piney smelling odor. Terpenes are widely used as flavorings, deodorants, and medicines (as in the treatment of acne). It is not clear whether the enzymes from B. pallidus here named "alpha-pinene dehydrogenase" and "alpha-pinene monooxygenase" are the same enzyme or two different enzymes. Indeed, these pathways may be catalyzed by a limited number of isomerase, monooxygenase and dehydrogenase enzymes with broad substrate specificities. Glycine mediates the isomerization of cis-2-Methyl-5-isopropylhexa-2,5-dienoic acid to trans-2-Methyl-5-isopropylhexa-2,5-dienoic acid. The beta-oxidation reactions transforming cis/trans-2-Methyl-5-isopropylhexa-2,5-dienoic acid to 3-Isopropylbut-3-enoic acid are postulated (Savithiry et al., 1998).